Vancomycin resistance (eco01502)

Organism: Escherichia coli K-12 MG1655
Source: ECMDB

Proteins:
D-alanyl-D-alanine dipeptidase (ddpX, b1488, P77790)

Metabolites:
D-Alanine; D-Alanyl-D-alanine; Water